A biochemical reaction

Equation
8(R)-HPODE <=> 5S,8R-DiHODE

Compounds
8(R)-HPODE (C14831, C18H32O4)
5S,8R-DiHODE (C20186, C18H32O4)

Substrate-product pairs
8(R)-HPODE / 5S,8R-DiHODE (RC02707)

Pathways
Linoleic acid metabolism (map00591)

This reaction is (8R,9Z,12Z)-8-hydroperoxyoctadeca-9,12-dienoate hydroxymutase [(5S,8R,9Z,12Z)-5,8-dihydroxyoctadeca-9,12-dienoate-forming].
KEGG reaction R09905

Enzymes
9,12-octadecadienoate 8-hydroperoxide 8R-isomerase (EC 5.4.4.5)

Orthologs
linoleate 8R-lipoxygenase / 9,12-octadecadienoate 8-hydroperoxide 8R-isomerase (PPOA, K17863)

Cross-references
RHEA: 31582
